PTGDS (prostaglandin D2 synthase 21kDa (brain))
Signalling relations curated in SPIKE. Organism: Homo sapiens.

Upstream: NFkB activates (+) PTGDS by transcription regulation [Fujimori 2003, PMID 12488457]
Interacts with: PTGFR (IP) [PMID 16713569]; ATXN1 (IP) [PMID 16713569]; CTSB [PMID 19878301]